Pathway: 7-cyano-7-deazaguanine biosynthesis
Organism: Sphingopyxis alaskensis (strain DSM 13593 / LMG 18877 / RB2256) (Sphingomonas alaskensis)

Class: Purine metabolism

Member: 7-cyano-7-deazaguanine synthase 1, gene queC1 (Sala_1355), UniProt Q1GTF3, EC 6.3.4.20
  7-carboxy-7-carbaguanine + NH4(+) + 2 ATP => 7-cyano-7-carbaguanine + 2 AMP + 2 diphosphate + 2 H(+) [RHEA:27982]
  7-carboxy-7-carbaguanine + ATP + H(+) => 7-carboxyadenylyl-7-carbaguanine + diphosphate [RHEA:85175]
  7-carboxyadenylyl-7-carbaguanine + NH4(+) => 7-amido-7-carbaguanine + AMP + 2 H(+) [RHEA:85179]
  7-amido-7-carbaguanine + ATP => 7-iminomethyladenylyl-7-carbaguanine + diphosphate [RHEA:85183]
  7-iminomethyladenylyl-7-carbaguanine => 7-cyano-7-carbaguanine + AMP + H(+) [RHEA:85187]
  Cofactors: Zn(2+)
  Evidence for the pathway: by sequence model
Member: 7-cyano-7-deazaguanine synthase 2, gene queC2 (Sala_2643), UniProt Q1GPS4, EC 6.3.4.20
  7-carboxy-7-carbaguanine + NH4(+) + 2 ATP => 7-cyano-7-carbaguanine + 2 AMP + 2 diphosphate + 2 H(+) [RHEA:27982]
  7-carboxy-7-carbaguanine + ATP + H(+) => 7-carboxyadenylyl-7-carbaguanine + diphosphate [RHEA:85175]
  7-carboxyadenylyl-7-carbaguanine + NH4(+) => 7-amido-7-carbaguanine + AMP + 2 H(+) [RHEA:85179]
  7-amido-7-carbaguanine + ATP => 7-iminomethyladenylyl-7-carbaguanine + diphosphate [RHEA:85183]
  7-iminomethyladenylyl-7-carbaguanine => 7-cyano-7-carbaguanine + AMP + H(+) [RHEA:85187]
  Cofactors: Zn(2+)
  Function: Catalyzes the ATP-dependent conversion of 7-carboxy-7-deazaguanine (CDG) to 7-cyano-7-deazaguanine (preQ(0)).
  Evidence for the pathway: by sequence model
